Plant responses to abiotic stress involving perception, biochemical signaling, and epigenetic regulation underlying stress priming, memory formation, and adaptive resilience to recurrent environmental challenges
The Plant Mind: Unraveling Abiotic Stress Priming, Memory, and Adaptation. K. P. R. Aswathi, et al. Physiol Plant. 2025 Jul 05;177(4). PMC12228110, F1

Plant responses to abiotic stress involving perception, biochemical signaling, and epigenetic regulation underlying stress priming, memory formation, and adaptive resilience to recurrent environmental challenges. (A) Stress stimuli trigger secondary messengers (Ca2+, ROS, cAMP), activating pathways like MAPK and CDPK, which induce histone modifications and transcription of stress‐responsive genes (e.g., WRKY, MYB, NAC), leading to stress memory formation and adaptation. (B) Initial stress exposure helps establish stress memory, enabling faster and stronger responses to recurrent or secondary stress events. (C) Primed plants show improved ROS regulation and stress tolerance upon secondary stress, unlike unprimed plants, which remain stress‐sensitive. (D) Stress priming leads to memory gene activation, enabling short‐term and transgenerational memory. Epigenetic regulation supports memory acquisition, while resetting ensures adaptability to future stress
